MNXR179401: RXN-1064

Reaction: 18-hydroxy-(9Z)-octadecenoate + O2 + NADPH = 18-hydroxy-9,10-epoxy-octadecanoate + NADP(+)
Not balanced or not checked.
Compounds:
- 18-hydroxy-(9Z)-octadecenoate (MNXM5428; chebi:78424), C18H33O3, charge -1, SMILES O=C([O-])CCCCCCC/C=C\CCCCCCCCO
- O2 (MNXM735438; chebi:15379), O2, charge 0, SMILES O=O
- NADPH (MNXM738702; chebi:57783), C21H26N7O17P3, charge -4, SMILES NC(=O)C1=CN([C@@H]2O[C@H](COP(=O)([O-])OP(=O)([O-])OC[C@H]3O[C@@H](N4C=NC5=C4N=CN=C5N)[C@H](OP(=O)([O-])[O-])[C@@H]3O)[C@@H](O)[C@H]2O)C=CC1
- 18-hydroxy-9,10-epoxy-octadecanoate (MNXM5585; chebi:137457), C18H33O4, charge -1, SMILES O=C([O-])CCCCCCCC1OC1CCCCCCCCO
- NADP(+) (MNXM5; chebi:58349), C21H25N7O17P3, charge -3, SMILES NC(=O)C1=CC=C[N+]([C@@H]2O[C@H](COP(=O)([O-])OP(=O)([O-])OC[C@H]3O[C@@H](N4C=NC5=C4N=CN=C5N)[C@H](OP(=O)([O-])[O-])[C@@H]3O)[C@@H](O)[C@H]2O)=C1

The same reaction in each source database:
- ModelSEED rxn30772 (RXN-1064; reac_627): NADPH + O2 + 18-Hydroxyoleate = NADP + 9,10-Epoxy-18-hydroxystearate
